References for The T7 Holin (T7 Holin) Family (TC 1.E.6)

Lee, J.S., H.B. Jang, K.S. Kim, T.H. Kim, S.P. Im, S.W. Kim, J.M. Lazarte, J.S. Kim, and T.S. Jung. (2015). Complete Genomic and Lysis-Cassette Characterization of the Novel Phage, KBNP1315, which Infects Avian Pathogenic Escherichia coli (APEC). PLoS One 10: e0142504.
Nguyen, H.M. and C. Kang. (2014). Lysis Delay and Burst Shrinkage of Coliphage T7 by Deletion of Terminator T{varphi} Reversed by Deletion of Early Genes. J. Virol. 88: 2107-2115.
Summer, E.J., C.J. Enderle, S.J. Ahern, J.J. Gill, C.P. Torres, D.N. Appel, M.C. Black, R. Young, and C.F. Gonzalez. (2010). Genomic and biological analysis of phage Xfas53 and related prophages of Xylella fastidiosa. J. Bacteriol. 192: 179-190.
Xu, Y., Y. Ma, S. Yao, Z. Jiang, J. Pei, and C. Cheng. (2015). Characterization, Genome Sequence, and Analysis of Escherichia Phage CICC 80001, a Bacteriophage Infecting an Efficient L-Aspartic Acid Producing Escherichia coli. Food Environ Virol. [Epub: Ahead of Print]